# Asic1 (acid sensing ion channel subunit 1)

Organism: Rattus norvegicus
Source: PhosphoSitePlus regulatory sites

Modified sites with a known effect (2):
- S476 phosphorylation: CQKEAKRsSADKGVA | function: activity, inhibited | process: apoptosis, altered | PMID 16301179
- S477 phosphorylation: QKEAKRSsADKGVAL | function: activity, inhibited | process: apoptosis, altered | PMID 16301179

Protein type: Channel, cation; Membrane protein, integral; Membrane protein, multi-pass; Transporter; Transporter, ion channel
UniProt: P55926
